Organism: Thermomicrobium roseum (strain ATCC 27502 / DSM 5159 / P-2)

Sub-pathway: (S)-tetrahydrodipicolinate from L-aspartate
Step 3 of 4: 4-hydroxy-tetrahydrodipicolinate synthase, gene dapA (trd_0414), UniProt B9KY71, EC 4.3.3.7
  L-aspartate 4-semialdehyde + pyruvate = (2S,4S)-4-hydroxy-2,3,4,5-tetrahydrodipicolinate + H2O + H(+) [RHEA:34171]
  Location: Cytoplasm
  Evidence for the pathway: by sequence model
Step 4 of 4: 4-hydroxy-tetrahydrodipicolinate reductase, gene dapB (trd_0413), UniProt B9KY70, EC 1.17.1.8
  (S)-2,3,4,5-tetrahydrodipicolinate + NAD(+) + H2O = (2S,4S)-4-hydroxy-2,3,4,5-tetrahydrodipicolinate + NADH + H(+) [RHEA:35323]
  (S)-2,3,4,5-tetrahydrodipicolinate + NADP(+) + H2O = (2S,4S)-4-hydroxy-2,3,4,5-tetrahydrodipicolinate + NADPH + H(+) [RHEA:35331]
  Location: Cytoplasm
  Evidence for the pathway: by sequence model

Pathway: L-lysine biosynthesis via DAP pathway (amino-acid biosynthesis) in Thermomicrobium roseum (strain ATCC 27502 / DSM 5159 / P-2).
